Pathway figure: Liver Fibrosis by Thyroid Hormones via Multiple Signaling Pathways
Paper: Navigating thyroid hormone signaling in liver fibrosis: mechanisms and clinical implications. Cunsi Ye, et al. J Endocrinol Invest. 2026 Mar 3;49(5). PMC13083374, F2
Possible Homo sapiens genes, matched automatically to the figure's text: CTNNB1, MTOR, SMAD3, SMAD2, SMAD4

Caption: Regulation of Liver Fibrosis by Thyroid Hormones via Multiple Signaling Pathways. (A) TGF-β Signaling Pathway: T3 reduces TGF-β expression and Smad2/3 phosphorylation, inhibiting HSC activation. (B) PI3K/AKT/mTOR Signaling Pathway: THs modulate lipid metabolism and energy balance through this pathway. (C) Wnt/β-Catenin Signaling Pathway: THs influence HSC activation by regulating β-catenin stability and activity. (D) AMPK Signaling Pathway: T3 activates AMPK to suppress collagen deposition and maintain energy homeostasis. (E) NF-κB Signaling Pathway: T3 enhances antioxidant and anti-apoptotic responses via NF-κB modulation. (F) MAPK/ERK Signaling Pathway: T2 preserves ERK activity under metabolic stress, mitigating fibrosis progression
